Pathway figure: Schematic diagram for the synergistic JNK activation triggered by cross-communication between Gi-coupled receptors and EGF signaling
Paper: Epidermal growth factor differentially augments Gi-mediated stimulation of c-Jun N-terminal kinase activity. Anthony S L Chan, et al. Br J Pharmacol. 2004 Jun;142(4):635-646. PMC1575057, F7
Possible Homo sapiens genes, matched automatically to the figure's text: PLCG2, PIK3CG, RAC3, RAC2, PIK3R6, PIK3R5, PLCG1, PIK3CD, RAC1, MAPK10, PIK3R4, NMUR1, KRAS, RHOG, NRAS, HRAS, PIK3CB, PIK3CA, MAPK8, MAPK9, EGF, PIK3R3

Caption: A schematic diagram for the synergistic JNK activation triggered by cross-communication between Gi-coupled receptors and EGF signaling. (1) Activation of Gi-coupled receptors triggers the dissociation of Gi proteins into Gαi and Gβγ subunits, with the former having negligible contribution towards the stimulation of JNK as compared to the latter; (2) Gβγ subunits released from Gi mainly utilize a Src family kinase-dependent pathway to stimulate the JNK cascade; (3) On the other hand, stimulation of EGFR with EGF enables recruitment of PLCγ and PI3K; (4) Stimulated PLCγ and PI3 K induce elevation of intracellular Ca2+ level and phospholipid products (PIP3), respectively; (5) Different signals from activated EGFR and Gi-coupled receptors, such as Src family kinases, Ca2+ and PI3 K may converge at a common locus (e.g. GEFs), which is capable of modulating the activities of small GTPases, and hence the subsequent stimulatory signal through the three-kinase module (6) of JNK cascade (MKKKs → MKK4/7 → JNK).
